Flavonoid biosynthesis in Rubus idaeus (Raspberry)

Class: Secondary metabolite biosynthesis

Member: Polyketide synthase 1, gene PKS1, UniProt Q9AU11, EC 2.3.1.74
  (E)-4-coumaroyl-CoA + 3 malonyl-CoA + 3 H(+) = 2',4,4',6'-tetrahydroxychalcone + 3 CO2 + 4 CoA [RHEA:11128] PMID:11437245
  Function: Polyketide synthase producing naringenin chalcone and slightly p-coumaryltriacetic acid lactone (CTAL). Can use p-coumaryl-CoA as substrate.
Member: Polyketide synthase 3, gene PKS3, UniProt Q9AU09, EC 2.3.1.74
  (E)-4-coumaroyl-CoA + 3 malonyl-CoA + 3 H(+) = 2',4,4',6'-tetrahydroxychalcone + 3 CO2 + 4 CoA [RHEA:11128] PMID:11437245
  Function: Polyketide synthase producing p-coumaryltriacetic acid lactone (CTAL) and slightly naringenin chalcone. Can use p-coumaryl-CoA as substrate.
Member: Polyketide synthase 4, gene PKS4, UniProt B0LDU5, EC 2.3.1.212, 2.3.1.74
  4-coumaroyl-CoA + malonyl-CoA + H2O + H(+) = 4-hydroxybenzalacetone + 2 CO2 + 2 CoA [RHEA:34483] PMID:12226219, PMID:18068110
  (E)-4-coumaroyl-CoA + 3 malonyl-CoA + 3 H(+) = 2',4,4',6'-tetrahydroxychalcone + 3 CO2 + 4 CoA [RHEA:11128] PMID:12226219, PMID:18068110
  Regulation: Inhibited by glutathione.
Member: Polyketide synthase 5, gene PKS5, UniProt B0LDU6, EC 2.3.1.74
  (E)-4-coumaroyl-CoA + 3 malonyl-CoA + 3 H(+) = 2',4,4',6'-tetrahydroxychalcone + 3 CO2 + 4 CoA [RHEA:11128] PMID:18068110
  Function: Polyketide synthase producing naringenin chalcone. Can use p-coumaryl-CoA as substrate.
